MetR regulon
Roseovarius nubinhibens ISM, RegPrecise 3

Biological process: Methionine biosynthesis
Effector: Homocysteine
Regulator family: LysR
Regulator locus tag: ISM_08345
Regulog: MetR - Rhodobacterales
Regulator type: Transcription factor
Regulation mode: repressor (activator)
Size: 2 genes in 2 operons
Method: comparative genomics reconstruction; positions are relative to the first gene's start codon

Regulated operons:
Operon metF
  Site: ATGAATTTGCCTAAT at -66 (score 4.1)
  metF (ISM_08350): 5,10-methylenetetrahydrofolate reductase (EC 1.5.1.20)
Operon metR
  Site: ATTAGGCAAATTCAT at -48 (score 4.1)
  metR (ISM_08345): Homocysteine-responsive transcriptional regulator of methionine metabolism, LysR family
